MNXR169854: ATP:D-threonate 4-phosphotransferase

Reaction: D-threonate + ATP = H(+) + ADP + 4-O-phospho-D-threonate
Mass and charge balanced.
Compounds:
- D-threonate (MNXM1364437; chebi:45912), C4H7O5, charge -1, SMILES O=C([O-])[C@@H](O)[C@H](O)CO
- ATP (MNXM3; chebi:30616), C10H12N5O13P3, charge -4, SMILES NC1=NC=NC2=C1N=CN2[C@@H]1O[C@H](COP(=O)([O-])OP(=O)([O-])OP(=O)([O-])[O-])[C@@H](O)[C@H]1O
- H(+) (MNXM1; mnx:PROTON), H, charge 1, SMILES [H+]
- ADP (MNXM40333; chebi:456216), C10H12N5O10P2, charge -3, SMILES NC1=NC=NC2=C1N=CN2[C@@H]1O[C@H](COP(=O)([O-])OP(=O)([O-])[O-])[C@@H](O)[C@H]1O
- 4-O-phospho-D-threonate (MNXM487341; chebi:136590), C4H6O8P, charge -3, SMILES O=C([O-])[C@@H](O)[C@H](O)COP(=O)([O-])[O-]
EC numbers: 2.7.1.219 (D-threonate 4-kinase)

The same reaction in each source database:
- KEGG R11784 (ATP:D-threonate 4-phosphotransferase): ATP + D-Threonate <=> ADP + 4-Phospho-D-threonate
- MetaCyc RXN-18596: ATP + D-threonate => ADP + 4-phospho-D-threonate + H+
- Rhea 52388: D-threonate + ATP = 4-O-phospho-D-threonate + ADP + H(+)
- ModelSEED rxn41776: ATP + (2S,3R)-2,3,4-trihydroxybutanoate = ADP + H+ + (2S,3R)-2,3-dihydroxy-4-(phosphonooxy)butanoate
